Reaction: S 3 hydroxy 6Z octadecenyl CoA + NAD(+) = 3 oxo 6Z octadecenyl CoA + NADH
Not balanced or not checked.
Compounds:
- S 3 hydroxy 6Z octadecenyl CoA (MNXM1091835; biggM:3hptslacoa)
- NAD(+) (MNXM8; chebi:57540), C21H26N7O14P2, charge -1, SMILES NC(=O)C1=CC=C[N+]([C@@H]2O[C@H](COP(=O)([O-])OP(=O)([O-])OC[C@H]3O[C@@H](N4C=NC5=C4N=CN=C5N)[C@H](O)[C@@H]3O)[C@@H](O)[C@H]2O)=C1
- 3 oxo 6Z octadecenyl CoA (MNXM1091910; biggM:3optslacoa)
- NADH (MNXM10; chebi:57945), C21H27N7O14P2, charge -2, SMILES NC(=O)C1=CN([C@@H]2O[C@H](COP(=O)([O-])OP(=O)([O-])OC[C@H]3O[C@@H](N4C=NC5=C4N=CN=C5N)[C@H](O)[C@@H]3O)[C@@H](O)[C@H]2O)C=CC1

The same reaction in each source database:
- BiGG: H+ + Nicotinamide adenine dinucleotide - reduced + 3 oxo  6Z  octadecenyl CoA = Nicotinamide adenine dinucleotide + S  3 hydroxy  6Z  octadecenyl CoA

Names: 3 hydroxyacyl CoA dehydrogenase 3 oxo 6Z octadecenyl CoA

Source identifiers: BiGG HACD27i
MetaNetX MNXR158021
